Trastuzumab emtansine (USAN/INN)
KEGG drug D09980
Also called: Trastuzumab emtansine (genetical recombination) (JAN); Ado-trastuzumab emtansine; Kadcyla (TN)

Properties:
  Formula: C6448H9948N1720O2012S44
  Exact mass: 145075.6701
  Mol weight: 145165.24
  Type: Antibody-drug conjugate

Efficacy:
  Antineoplastic, Tubulin polymerization inhibitor, Receptor tyrosine kinase inhibitor, Anti-HER2 antibody

Diseases:
  Breast cancer (HER2 positive)

Targets:
  ERBB2* (HER2, CD340) [HSA_VAR:2064v1 2064v3]
  TUBB

Pathways of the targets:
  ErbB signaling pathway (hsa04012)
  Pathways in cancer (hsa05200)
  Breast cancer (hsa05224)

Networks:
  Breast cancer (nt06270)

Class:
  Antineoplastic
  DG01918  Tyrosine kinase inhibitor
  DG01917  Receptor tyrosine kinase inhibitor
  DG03158  HER2 inhibitor

Classification:
  Anatomical Therapeutic Chemical (ATC) classification > L ANTINEOPLASTIC AND IMMUNOMODULATING AGENTS > L01 ANTINEOPLASTIC AGENTS > L01F MONOCLONAL ANTIBODIES AND ANTIBODY DRUG CONJUGATES > L01FD HER2 (Human Epidermal Growth Factor Receptor 2) inhibitors > L01FD03 Trastuzumab emtansine
  USP drug classification > Antineoplastics > Monoclonal Antibody/Antibody-Drug Conjugate > Anti-HER2 Antibodies > Ado-Trastuzumab Emtansine
  Therapeutic category of drugs in Japan > 4  Agents affecting cellular function > 42  Antineoplastics > 429  Miscellaneous > 4291  Other Antitumors
  Drug groups > Antineoplastic > DG01918  Tyrosine kinase inhibitor > DG01917  Receptor tyrosine kinase inhibitor > DG03158  HER2 inhibitor
  Target-based classification of drugs > Protein kinases > Receptor tyrosine kinases (RTK) > EGFR family > ERBB2* (HER2, CD340) [HSA_VAR:2064v1 2064v3]
  Target-based classification of drugs > Not elsewhere classified > Cellular process > Cytoskeleton > TUBB
  New drug approvals in the USA [br08319.html] > New molecular entities and new therapeutic biological products
  New drug approvals in Europe [br08329.html] > European public assessment reports (EPAR) authorised medicine
  New drug approvals in Japan [br08318.html] > Drugs with new active ingredients
  New drug approvals in the USA, Europe and Japan [br08328.html] > Approval dates by FDA, EMA and PMDA
  Pharmacogenomic biomarkers [br08341.html] > Somatic variations in targeted cancer therapies

Comment:
  Therapeutic category: 4291
  ATC code: L01FD03
  Product: D09980<JP/US>

Cross-references:
  CAS: 1018448-65-1
  PubChem: 135626701
  » Japanese version   » Back
